Thallium
Drosophila melanogaster, Comparative Toxicogenomics Database, MeSH D013793

Thallium affects the activity of protein:
- Ork1 (PMID 11159398)
